alpha1-trehalose-monomyclolate-phosphate (cpd16902) in ModelSEED biochemistry

formula C92H176O16P, charge -1, mass 1567.0

Formed in:
- H+ + Trehalose 6-phosphate + alpha-meroacyl-1-mycolate-ppm <=> alpha1-trehalose-monomyclolate-phosphate + Polyprenyl-mannose (rxn13554)
Consumed in:
- H2O + alpha1-trehalose-monomyclolate-phosphate <=> Phosphate + H+ + alpha1-trehalose-monomyclolate (rxn13549)